Subunit: LPA
Organism: Homo sapiens

Complexes listed under this subunit:
- LPA x2 [PDB; PDB:8v9b, PDB:8tce, PDB:6rx7, PDB:8v8z, PDB:4bvw, PDB:4bv5]